Schema showing a mitochondrial pathway for generation of lipid mediators
Interrogating Parkinson’s Disease Associated Redox Targets: Potential Application of CRISPR Editing. M.A. Artyukhova, et al. Free Radic Biol Med. ;144:279-292. PMC6832799, F3

Enzymatic oxidation of cardiolipin (CL) by cytochrome c (cyt c) in mitochondria during apoptosis and its hydrolysis by iPLA2γ yields mono-lyso CL as well as a diversified series of pro-inflammatory and pro-resolving lipids mediators.
